Organism: Salmonella typhimurium LT2
Source: RegPrecise 3
Regulator type: RNA regulatory element
Size: 1 genes in 1 operons
Method: comparative genomics reconstruction; positions are relative to the first gene's start codon

Regulated operons:
- rpsO. Element: CTGGGATCGCTGAAT... at -60 (score 108.8). Genes: rpsO (STM3283): SSU ribosomal protein S15p (S13e).

Regulon: S15 regulon
Biological process: Ribosome biogenesis
Regulator family: RF00114
Regulog: S15 - Enterobacteriales
